Npc1, Lipa mouse PMID:21697390
Organism: Mus musculus
Type: Gene Ontology causal activity model
Gene products: Lipa, Npc1

Activities:
1. activity of Npc1 [mutant phenotype: PMID 21697390]
   occurs in: brain [PMID 21697390]
   is causally upstream of or within cholesterol storage [mutant phenotype: PMID 21697390]

2. activity of Npc1 [mutant phenotype: PMID 21697390]
   occurs in: brain [PMID 21697390]
   is causally upstream of or within neurogenesis [mutant phenotype: PMID 21697390]

3. activity of Npc1 [mutant phenotype: PMID 21697390]
   occurs in: brain [PMID 21697390]
   is causally upstream of or within cyclodextrin metabolic process [mutant phenotype: PMID 21697390]

4. activity of Lipa [mutant phenotype: PMID 21697390]
   is causally upstream of or within sterol metabolic process [mutant phenotype: PMID 21697390]

5. activity of Npc1 [mutant phenotype: PMID 21697390]
   is causally upstream of or within sterol metabolic process [mutant phenotype: PMID 21697390]

6. activity of Lipa [mutant phenotype: PMID 21697390]
   is causally upstream of or within programmed cell death [mutant phenotype: PMID 21697390]

7. activity of Npc1 [mutant phenotype: PMID 21697390]
   is causally upstream of or within programmed cell death [mutant phenotype: PMID 21697390]

8. activity of Npc1 [mutant phenotype: PMID 21697390]
   is causally upstream of or within cholesterol transport [mutant phenotype: PMID 21697390]